Elevated mitochondrial ROS and dysfunction leads to Apoptosis
Key event relationship 3691, AOP-Wiki
Upstream event: Elevated mitochondrial ROS and dysfunction
Downstream event: Apoptosis

Part of:
- organic UV filter and its Photoproducts reproductive toxicity pathways (AOP 616)